An enzyme

Reaction:
  16S rRNA uridine516 = 16S rRNA pseudouridine516

Substrates:
  16S rRNA uridine516

Products:
  16S rRNA pseudouridine516

This enzyme is 16S rRNA pseudouridine516 synthase.
EC 5.4.99.19
Class: Isomerases > Intramolecular transferases > Transferring other groups
Systematic name: 16S rRNA-uridine516 uracil mutase
Also called: 16S RNA pseudouridine516 synthase; 16S PsiI516 synthase; 16S RNA Psi516 synthase; RNA pseudouridine synthase RsuA; RsuA; 16S RNA pseudouridine 516 synthase

Comment:
  The enzyme is specific for uridine516 in 16S rRNA. In vitro, the enzyme does not modify free 16S rRNA. The preferred substrate is a 5'-terminal fragment of 16S rRNA complexed with 30S ribosomal proteins [1].

Orthologs:
  16S rRNA pseudouridine516 synthase (rsuA, K06183): E. coli rsuA

History:
  EC 5.4.99.19 created 2011

References:
  Wrzesinski J et al. Purification, cloning, and properties of the 16S RNA pseudouridine 516 synthase from Escherichia coli. Biochemistry 34:8904-13 (1995) PMID:7612632
  Conrad J et al. 16S ribosomal RNA pseudouridine synthase RsuA of Escherichia coli: deletion, mutation of the conserved Asp102 residue, and sequence comparison among all other pseudouridine synthases. RNA 5:751-63 (1999) PMID:10376875
  Sivaraman J et al. Structure of the 16S rRNA pseudouridine synthase RsuA bound to uracil and UMP. Nat Struct Biol 9:353-8 (2002) PMID:11953756
